Male sterility due to Y-chromosome deletions
Organism: Homo sapiens
Source: DisGeNet, disease

Members (8):
DAZ1, DAZ2, DAZ3, DAZ4, DDX3Y, RBMY1A1, TSPY1, USP9Y